Therapeutic strategies to overcome EMT-induced drug resistance in breast cancer
Role of EMT in drug resistance of breast cancer: molecular mechanisms and therapeutic strategies. Yifan Luo, et al. Front Oncol. 2025;15(NA). PMC12588859, F4

Therapeutic strategies to overcome EMT-induced drug resistance in breast cancer. There are four possible strategies for targeting EMT to overcome drug resistance in breast cancer: 1) inhibiting the occurrence of EMT by blocking the upstream signaling pathways; 2) blocking transcription of EMT by targeting EMT-TFs; 3) inhibiting EMT progression by regulating post-transcriptional epigenetic modifications; 4) maintaining sensitivity to drugs by targeting the possible mechanisms of EMT-induced drug resistance. Image created using Bio-Render.com software

Text mining of the figure suggests these Homo sapiens genes: NOTCH1, NOTCH2, NOTCH3, NOTCH4, PIK3CA, PIK3CB, PIK3CD, PIK3CG, PIK3R3, PIK3R4, PIK3R5, PIK3R6, PIK3R1, PIK3R2, WNT1, WNT2, WNT2B, WNT3, WNT3A, WNT4, WNT6, WNT7A, WNT7B, WNT8A, WNT8B, WNT9A, WNT9B, WNT10A, WNT10B, WNT11, WNT16, WNT5A, WNT5B, AKT1, AKT2, AKT3, TGFB1, TGFB2, TGFB3, SNAI1, TWIST1, ITK, SLC22A3
